Possible Homo sapiens genes, matched automatically to the figure's text: STAT3, SOD2, FGF2, CCND1, DPP4, CDK2, COL6A1

Caption: circ0066187 targeted STAT3 via sponging miR-29b-2-5p and promoted pulmonary fibrosis through the STAT3-mediated metabolic pathway
Paper: circ0066187 promotes pulmonary fibrogenesis through targeting STAT3-mediated metabolism signal pathway. Bo Liu, et al. Cell Mol Life Sci. 2025 Dec;82(1). PMC11839971, F11
Pathway figure: circ0066187 promotes pulmonary fibrogenesis through targeting STAT3-mediated metabolism signal pathway
